RCHY1 protein (gene RCHY1, UniProt A4IFE2, BMDBP02525)

Organism: Bos taurus
Type: enzyme
General function: Involved in protein binding

Associated metabolites:
Zinc